Reaction: N-benzoylglycine amidohydrolase
KEGG reaction R01424

## Equation
Hippurate + H2O <=> Benzoate + Glycine

## Compounds
- H2O (C00001, H2O)
- Glycine (C00037, C2H5NO2)
- Benzoate (C00180, C7H6O2)
- Hippurate (C01586, C9H9NO3)

## Substrate-product pairs
- Glycine / Hippurate (RC00096)
- Benzoate / Hippurate (RC00162)

## Enzymes
- hippurate hydrolase (EC 3.5.1.32)

## Orthologs
- hippurate hydrolase (hipO, K01451)

## Cross-references
- RHEA: 10427
